Koduru2022 - Lactobacillus plantarum JDM1 (BioModels MODEL2210190007): Glycerophospholipid Metabolism
Organism: Lactiplantibacillus plantarum JDM1
1 reaction and 1 gene.

1. cyclopropane fatty acid synthase (c19) (CFAS_190)
   S-Adenosyl-L-methionine + Cis-octadec-9-enoyl-[acyl-carrier protein] (n-C18 1) => S-Adenosyl-L-homocysteine + H+ + stercuACP  (cytosol)
   Genes: COBRAProtein150